Olfr1285 (MGI:MGI:3031119)
GO-CAM causal activity model. Organism: Mus musculus.

Annotated activities:
- Or4k39 acts causally upstream of or within G protein-coupled receptor signaling pathway [sequence alignment: PMID 14611657]
- Or4k39 acts causally upstream of or within sensory perception of smell [sequence alignment: PMID 14611657]
- Or4k39 has olfactory receptor activity [sequence alignment: PMID 14611657]
Other statements:
- Or4k39 (located in membrane) [sequence alignment: PMID 14611657]